Operon: mutS
Organism: Escherichia coli K-12 MG1655
Source: RegulonDB 14.5
Location: 2857093-2859654, forward strand
Promoter sequences: the transcription start is the capital letter

Genes in order:
1. mutS (b2733): DNA mismatch repair protein MutS

Transcription units:
- mutS, from promoter mutSp (sigma38), start -74 from mutS, sequence accagcatcaagaactcgccgttcgcttcttcccctgaaatgattaactccggtatcatgTgcgccttatgtgattacaac; repressed by SdsR, ArcZ, Hfq. Confirmed evidence, PMID 9393714, 31964733.
